Subunit: SLC16A1
Organism: Homo sapiens

Complexes listed under this subunit:
1. SLC16A1, EMB [PDB; PDB:7yr5]